Equation: cis-1,2-dihydroxy-1,2-dihydrodibenzothiophene + NAD(+) = 1,2-dihydroxydibenzothiophene + NADH + H(+)
Left side:
- cis-1,2-dihydroxy-1,2-dihydrodibenzothiophene: CHEBI:16941; formula C12H10O2S, charge 0; SMILES O[C@@H]1c2c(sc3ccccc23)C=C[C@@H]1O
- NAD(+) [NAD(1−)]: CHEBI:57540; formula C21H26N7O14P2, charge -1; SMILES NC(=O)c1ccc[n+]([C@@H]2O[C@H](COP(=O)([O-])OP(=O)([O-])OC[C@H]3O[C@@H](n4cnc5c(N)ncnc54)[C@H](O)[C@@H]3O)[C@@H](O)[C@H]2O)c1
Right side:
- 1,2-dihydroxydibenzothiophene: CHEBI:17212; formula C12H8O2S, charge 0; SMILES Oc1ccc2sc3ccccc3c2c1O
- NADH [NADH(2−)]: CHEBI:57945; formula C21H27N7O14P2, charge -2; SMILES NC(=O)C1=CN([C@@H]2O[C@H](COP(=O)([O-])OP(=O)([O-])OC[C@H]3O[C@@H](n4cnc5c(N)ncnc54)[C@H](O)[C@@H]3O)[C@@H](O)[C@H]2O)C=CC1
- H(+) [hydron]: CHEBI:15378; formula H, charge 1; SMILES [H+]
Reaction SMILES (left to right): O[C@@H]1C2=C(/C=C\[C@@H]1O)SC1=C2C=CC=C1.NC(=O)C1=CC=C[N+]([C@@H]2O[C@H](COP(=O)([O-])OP(=O)([O-])OC[C@H]3O[C@@H](N4C=NC5=C4N=CN=C5N)[C@H](O)[C@@H]3O)[C@@H](O)[C@H]2O)=C1>>OC1=C(O)C2=C(C=C1)SC1=C2C=CC=C1.NC(=O)C1=CN([C@@H]2O[C@H](COP(=O)([O-])OP(=O)([O-])OC[C@H]3O[C@@H](N4C=NC5=C4N=CN=C5N)[C@H](O)[C@@H]3O)[C@@H](O)[C@H]2O)C=CC1.[H+]
Status: approved, chemically balanced.

Enzymes curated in Swiss-Prot (2 proteins, 2 organisms):
- Pseudomonas putida (Arthrobacter siderocapsulatus): nahB (P0A169)
- Pseudomonas sp. (strain C18): doxE (P0A170)

Literature: PMID:596875, PMID:8226631

Enzyme classification: EC 1.3.1.60, dibenzothiophene dihydrodiol dehydrogenase
Gene Ontology function: GO:0018513 dibenzothiophene dihydrodiol dehydrogenase activity
Cross-references: MetaCyc 1.3.1.60-RXN; KEGG R05310
Rhea entry RHEA:24188.
